HIST1H2BM: innate immunity interactions
Curated in InnateDB. Organism: Homo sapiens.

HIST1H2BM interacts with APP (physical association). protein array, PMID 21832049